A compound

Properties
  Formula: C14H8O5
  Exact mass: 256.0372
  Mol weight: 256.21

Classification
  Lipids > PK  Polyketides > PK13 Aromatic polyketides > PK1304 Anthracenes and phenanthrenes
  Phytochemical compounds > Polyketides > Anthraquinones > Anthraquinone type

Name of this compound: Purpurin
KEGG compound C10395

Cross-references
  CAS: 81-54-9
  PubChem: 12581
  KNApSAcK: C00002857
  PDB-CCD: 9TF[PDBj]
  NIKKAJI: J3.859H
